# pectic polysaccharide degradation locus of Bacteroides ovatus strain ATCC 8483 (PUL0790)

Experimentally studied polysaccharide utilization locus (dbCAN-PUL).
Substrate: pectic polysaccharide
Direction: degradation
Organism: Bacteroides ovatus strain ATCC 8483
Genome: NZ_CP012938.1, 781108-787422
Loci: Bovatus_RS03110-Bovatus_RS03120 (Bovatus_00638-Bovatus_00640)
Evidence: RNA-seq, reducing-sugar assay, growth assay
PMID: 39892338
CAZyme families: GH127,GH141,GH78
Paper: In vitro fermentation of a purified fraction of polysaccharides from the root of Brassica rapa L. by human gut microbiota and its interaction with Bacteroides ovatus. 39892338, Food Chem. 2025 May 1;473:143109. doi: 10.1016/j.foodchem.2025.143109. Epub 2025 Jan 27.

In this study, the physicochemical properties, in vitro fermentation, and interaction with Bacteroides ovatus of a purified fraction of polysaccharides from the root of Brassica rapa (BRP2-2) were investigated. It was demonstrated with an in vitro anaerobic fermentation model that BRP2-2 significantly increased (p < 0.05) the relative abundance of Bacteroides spp. After 24 h incubation of BRP2-2 with Bacteroides ovatus alone, 10.24 +/- 0.69, 8.76 +/- 0.48 and 3.37 +/- 0.26 mM of acetate, propionate and isovalerate were produced, respectively. Moreover, transcriptome analysis of B. ovatus showed that 143 genes were up-regulated by BRP2-2, including five discrete polysaccharide utilization loci and two carbohydrate-active enzyme clusters. Based on the annotation of carbohydrate enzyme function, we speculate that BRP2-2 is a pectic polysaccharide containing homogalacturonan, rhamnogalacturonan I and rhamnogalacturonan II domains. These results suggested that BRP2-2 was degraded by B. ovatus, which produced metabolites with beneficial effects on host health.

Genes in order:

Bovatus_RS03110, 1-2097 (+): CAZyme, GH127
Bovatus_RS03115, 2133-3989 (+): CAZyme, GH141
Bovatus_RS03120, 4111-6315 (+): CAZyme, GH78